RCL1 (Homo sapiens): relations recorded in Comparative Toxicogenomics Database

RCL1 is affected by (-)-epigallocatechin 3-gallate [PMID 22079256]; 17beta-estradiol [PMID 26865669, 28711546, 31614463]; 2,3,7,8-tetrachlorodibenzodioxine [PMID 11489354, 20106945, 21632981]; 2-palmitoylglycerol [PMID 37199045]; 4,4'-sulfonyldiphenol [PMID 31945527]; Aflatoxin B2 alpha [PMID 30157460]; Arsenic Trioxide [PMID 25258189]; afimoxifene [PMID 21233418]; aflatoxin B1 [PMID 30157460]; all-trans-retinoic acid [PMID 23724009, 33167477]; alpha phellandrene [PMID 25075043]; atrazine [PMID 22378314]; benzo[a]pyrene [PMID 17879257, 27901495]; benzo[e]pyrene [PMID 30157460]; bisphenol A [PMID 21786754, 25181051, 28711546, 30903817, 31601247, 37567409]; clomiphene [PMID 26865669]; copper(II) sulfate [PMID 19549813]; cyclosporin A [PMID 25562108]; diethylstilbestrol [PMID 26865669]; doxorubicin [PMID 29803840]; estrogen [PMID 21233418]; estrone [PMID 26865669]; fulvestrant [PMID 26865669, 31601247]; genistein [PMID 26865669]; hexestrol [PMID 26865669].
RCL1 is affected by hydralazine [PMID 17183730]; hydrogen peroxide [PMID 20044591]; ivermectin [PMID 32959892]; mestranol [PMID 26865669]; methapyrilene [PMID 30157460]; phenobarbital [PMID 19159669]; potassium chromate [PMID 22079256]; raloxifene hydrochloride [PMID 26865669]; ribonucleotide; sodium arsenite [PMID 29301061]; temozolomide [PMID 31758290]; valproic acid [PMID 17183730, 23179753, 25979313, 29154799].